PFDN4: pathway-derived functional interactions
Reactome functional interaction network. Organism: Homo sapiens.

- PFDN4 is functionally linked, without direction, to [same complex, shared input] ACTB, TUBA1A, TUBA1C, TUBA3D, TUBA4A, TUBB1, TUBB2A, TUBB2B, TUBB3, TUBB4A, TUBB4B, TUBB6.
- PFDN4 is functionally linked, without direction, to [same complex] PFDN1, PFDN2, PFDN5, PFDN6, VBP1.
- PFDN4 is functionally linked, without direction, to [shared input] CCT2, CCT3, CCT4, CCT5, CCT6A, CCT7, CCT8, TCP1.